Candidate Homo sapiens genes, from OCR of the figure and alias matching: MYC, STAT1, STAT3

Caption: Multiple mechanisms of TMAO involved in CVD. (I) Delaying the action time of Ang - II, leading to continuous arterial spasm and activating MMP-2 pathway and ET-1; (II) Increase the expression of downstream inflammatory factors and ET-1 through MAPK pathway; (III) Activate TGF- β/ Smad pathway mediates fibrosis; (IV) Affect platelet function, increase blood lipid and blood viscosity.
Paper: Intestinal Flora Derived Metabolites Affect the Occurrence and Development of Cardiovascular Disease. Yinuo Wen, et al. J Multidiscip Healthc. 2022;15:2591-2603. PMC9656419, F3
Pathway figure: Intestinal Flora Derived Metabolites Affect the Occurrence and Development of Cardiovascular Disease
